Olfr705 (MGI:MGI:3030539)
Organism: Mus musculus
Type: Gene Ontology causal activity model

Annotated activities:
- Or2ag1 acts causally upstream of or within sensory perception of smell [sequence alignment: PMID 14611657]
- Or2ag1 acts causally upstream of or within G protein-coupled receptor signaling pathway [sequence alignment: PMID 14611657]
- Or2ag1 has olfactory receptor activity [sequence alignment: PMID 14611657]
Other statements:
- Or2ag1 (located in membrane) [sequence alignment: PMID 14611657]